Pathway figure: Drosophila melanization cascade
Paper: Genome-wide analysis of the Drosophila immune response by using oligonucleotide microarrays. Ennio De Gregorio, et al. Proc Natl Acad Sci U S A. 2001 Oct 23;98(22):12590-12595. PMC60098, F2
Possible Drosophila melanogaster genes, matched automatically to the figure's text: CG9733, CG3505, Dhpr, Gip, Pale

Caption: Drosophila melanization cascade. Schematic representation of the melanization cascade (see text for description) The Drosophila genes involved in the melanization pathway are indicated. Previously uncharacterized genes have names comprised of CG followed by a number (); more information about these genes can be found in the FlyBase database (www.flybase.org). The numbers in parentheses represent the peak of activation within the expression profile (fold change compared to uninfected flies). =, no change in the expression levels; A, acute-phase gene; I, intermediate-phase gene.
